Mifepristone
Cavia porcellus, Comparative Toxicogenomics Database, MeSH D015735

Interactions in context:
- Mifepristone inhibits the reaction [ginsenoside Re results in increased phosphorylation of AKT1 protein] (PMID 16985185)

Effects on cell and tissue processes:
- Mifepristone inhibits the reaction [ginsenoside Re results in increased positive regulation of delayed rectifier potassium channel activity], in Heart Ventricles, Myocytes, Cardiac (PMID 16985185)
